Reaction: O2 + 2-Oxoglutarate + Proclavaminic acid <-> 2 H2O + CO2 + Succinate + Dihydroclavaminic acid (SABIO-RK)
Pathways: Biosynthesis of secondary metabolites; Clavulanic acid biosynthesis; Metabolic pathways
KEGG Reaction: R05468